CIRH1A: innate immunity interactions
Curated in InnateDB. Organism: Homo sapiens.

APP interacts with CIRH1A (physical association). protein array, PMID 21832049
ISG15 interacts with CIRH1A (physical association). affinity chromatography technology, PMID 16009940; coimmunoprecipitation, epithelial cell, cervical cancer cell line, PMID 16009940
RNF2 interacts with CIRH1A (physical association). anti bait coimmunoprecipitation, epithelial cell, prostate gland, PMID 24457600; affinity chromatography technology, PMID 24457600